Organism: Rattus norvegicus
Source: CORUM 5.0

Subunits:
Actn1
Camk2a
Cdk5
Cdk5r2

Complex: Cdk5-p39-CaMKII(alpha)-(alpha)actinin1 complex